# C4a-C6a:*-O6a:C2c+O4a-C2c+O6a
KEGG reaction class RC00254 (atom-type changes at the reaction centre, the different atoms and the matched atoms)

## Substrate-product pairs
* Neurosporaxanthin / 4'-Apo-beta,psi-caroten-4'-al
* 2-Hydroxy-5-methyl-cis,cis-muconic semialdehyde / 2-Hydroxy-5-methyl-cis,cis-muconate
* 4,4'-Diaponeurosporenic acid / 4,4'-Diaponeurosporen-4-al
* (Z)-2-Methyl-5-isopropylhexa-2,5-dienal / cis-2-Methyl-5-isopropylhexa-2,5-dienoic acid
* 5-Carboxymethyl-2-hydroxymuconate / 2-Hydroxy-5-carboxymethylmuconate semialdehyde
* Germacra-1(10),4,11(13)-trien-12-al / Germacrene A acid
* Artemisinic aldehyde / Artemisinate
* trans-2-Methyl-5-isopropylhexa-2,5-dienal / trans-2-Methyl-5-isopropylhexa-2,5-dienoic acid

## Reactions
* 4'-Apo-beta,psi-caroten-4'-al + NAD+ + H2O <=> Neurosporaxanthin + NADH + H+ (R09783)
* 2-Hydroxy-5-methyl-cis,cis-muconic semialdehyde + NAD+ + H2O <=> 2-Hydroxy-5-methyl-cis,cis-muconate + NADH + H+ (R05353)
* 4,4'-Diaponeurosporen-4-al + Reduced acceptor + Oxygen <=> 4,4'-Diaponeurosporenic acid + Acceptor + H2O (R09728)
* (Z)-2-Methyl-5-isopropylhexa-2,5-dienal + NAD+ + H2O <=> cis-2-Methyl-5-isopropylhexa-2,5-dienoic acid + NADH + H+ (R06407)
* 2-Hydroxy-5-carboxymethylmuconate semialdehyde + NADP+ + H2O <=> 5-Carboxymethyl-2-hydroxymuconate + NADPH + H+ (R04419)
* Germacra-1(10),4,11(13)-trien-12-al + [Reduced NADPH---hemoprotein reductase] + Oxygen <=> Germacrene A acid + [Oxidized NADPH---hemoprotein reductase] + H2O (R12130)
* Artemisinic aldehyde + Oxygen + [Reduced NADPH---hemoprotein reductase] <=> Artemisinate + [Oxidized NADPH---hemoprotein reductase] + H2O (R10025)
* trans-2-Methyl-5-isopropylhexa-2,5-dienal + NAD+ + H2O <=> trans-2-Methyl-5-isopropylhexa-2,5-dienoic acid + NADH + H+ (R06408)
* 2-Hydroxy-5-carboxymethylmuconate semialdehyde + NAD+ + H2O <=> 5-Carboxymethyl-2-hydroxymuconate + NADH + H+ (R04418)
* Germacra-1(10),4,11(13)-trien-12-al + NADP+ + H2O <=> Germacrene A acid + NADPH + H+ (R09547)

## Pathways
* Tyrosine metabolism (rn00350)
* Xylene degradation (rn00622)
* Carotenoid biosynthesis (rn00906)
* Pinene, camphor and geraniol degradation (rn00907)
* Metabolic pathways (rn01100)
* Biosynthesis of secondary metabolites (rn01110)
* Microbial metabolism in diverse environments (rn01120)
* Degradation of aromatic compounds (rn01220)

## Orthologs
* 5-carboxymethyl-2-hydroxymuconic-semialdehyde dehydrogenase [EC:1.2.1.60] (K00151)
* aminomuconate-semialdehyde/2-hydroxymuconate-6-semialdehyde dehydrogenase [EC:1.2.1.32 1.2.1.85] (K10217)
* 2-hydroxy-4-carboxymuconate semialdehyde hemiacetal dehydrogenase [EC:1.1.1.312] (K10219)
* beta-apo-4'-carotenal oxygenase [EC:1.2.1.82] (K17819)
* 4,4'-diapolycopenoate synthase / 4,4'-diaponeurosporenal dehydrogenase [EC:1.2.99.10 1.2.99.-] (K25072)
